TIMM17A: pathway-derived functional interactions
Reactome functional interaction network. Organism: Homo sapiens.

TIMM17A is acted on by [catalysis] PMPCA, PMPCB.
TIMM17A is functionally linked, without direction, to [same complex, shared input] NDUFB8, OTC, YME1L1.
TIMM17A is functionally linked, without direction, to [same complex] DNAJC19, GRPEL1, GRPEL2, HSPA9, PAM16, TIMM21, TIMM23, TIMM44, TIMM50.